Curated chemical-gene interactions, Comparative Toxicogenomics Database (part 2 of 5)
Organism: Homo sapiens

- [the compound binds to Copper] which results in increased expression of CRYAB mRNA (PMID 20971185)
- [the compound binds to Copper] which results in decreased expression of CRYZ mRNA (PMID 20971185)
- [the compound binds to Copper] which results in increased expression of CSRNP1 mRNA (PMID 20971185)
- [the compound binds to Copper] which results in decreased expression of CSRNP3 mRNA (PMID 20971185)
- [the compound binds to Copper] which results in increased expression of CSTA mRNA (PMID 20971185)
- [the compound binds to Copper] which results in decreased expression of CSTF3 mRNA (PMID 20971185)
- [the compound binds to Copper] which results in increased expression of CTH mRNA (PMID 20971185)
- [the compound binds to Copper] which results in decreased expression of CTPS1 mRNA (PMID 20971185)
- [the compound binds to Copper] which results in decreased expression of CTPS2 mRNA (PMID 20971185)
- [the compound binds to Copper] which results in decreased expression of CTRL mRNA (PMID 20971185)
- [the compound binds to Copper] which results in increased expression of CTSD mRNA (PMID 20971185)
- [the compound binds to Copper] which results in increased expression of CXCL2 mRNA (PMID 20971185)
- [the compound binds to Copper] which results in increased expression of CXCL3 mRNA (PMID 20971185)
- [the compound binds to Copper] which results in increased expression of CXCL8 mRNA (PMID 20971185)
- [the compound binds to Copper] which results in decreased expression of CYB5B mRNA (PMID 20971185)
- [the compound binds to Copper] which results in increased expression of CYLD mRNA (PMID 20971185)
- [the compound binds to Copper] which results in increased expression of CYP1B1 mRNA (PMID 20971185)
- [the compound binds to Copper] which results in increased expression of CYP27B1 mRNA (PMID 20971185)
- [the compound binds to Copper] which results in increased expression of CYP4F11 mRNA (PMID 20971185)
- [the compound binds to Copper] which results in increased expression of CYSTM1 mRNA (PMID 20971185)
- [the compound binds to Copper] which results in decreased expression of DACH1 mRNA (PMID 20971185)
- [the compound binds to Copper] which results in increased expression of DAW1 mRNA (PMID 20971185)
- [the compound binds to Copper] which results in decreased expression of DBI mRNA (PMID 20971185)
- [the compound binds to Copper] which results in increased expression of DCAF13 mRNA (PMID 20971185)
- [the compound binds to Copper] which results in decreased expression of DCTPP1 mRNA (PMID 20971185)
- [the compound binds to Copper] which results in increased expression of DDC mRNA (PMID 20971185)
- [the compound binds to Copper] which results in increased expression of DDIT3 mRNA (PMID 20971185)
- [the compound binds to Copper] which results in increased expression of DDIT4 mRNA (PMID 20971185)
- [the compound binds to Copper] which results in increased expression of DDX10 mRNA (PMID 20971185)
- [the compound binds to Copper] which results in decreased expression of DDX46 mRNA (PMID 20971185)
- [the compound binds to Copper] which results in decreased expression of DEAF1 mRNA (PMID 20971185)
- [the compound binds to Copper] which results in decreased expression of DELE1 mRNA (PMID 20971185)
- [the compound binds to Copper] which results in decreased expression of DENND2A mRNA (PMID 20971185)
- [the compound binds to Copper] which results in increased expression of DENND2C mRNA (PMID 20971185)
- [the compound binds to Copper] which results in decreased expression of DEPDC1 mRNA (PMID 20971185)
- [the compound binds to Copper] which results in decreased expression of DFFB mRNA (PMID 20971185)
- [the compound binds to Copper] which results in increased expression of DGKH mRNA (PMID 20971185)
- [the compound binds to Copper] which results in decreased expression of DHCR24 mRNA (PMID 20971185)
- [the compound binds to Copper] which results in decreased expression of DHCR7 mRNA (PMID 20971185)
- [the compound binds to Copper] which results in decreased expression of DHFR mRNA (PMID 20971185)
- [the compound binds to Copper] which results in increased expression of DHRS2 mRNA (PMID 20971185)
- [the compound binds to Copper] which results in increased expression of DHRS9 mRNA (PMID 20971185)
- [the compound binds to Copper] which results in decreased expression of DHTKD1 mRNA (PMID 20971185)
- [the compound binds to Copper] which results in decreased expression of DHX9 mRNA (PMID 20971185)
- [the compound binds to Copper] which results in decreased expression of DIPK1B mRNA (PMID 20971185)
- [the compound binds to Copper] which results in decreased expression of DLEU2 mRNA (PMID 20971185)
- [the compound binds to Copper] which results in decreased expression of DLGAP5 mRNA (PMID 20971185)
- [the compound binds to Copper] which results in decreased expression of DMAC2L mRNA (PMID 20971185)
- [the compound binds to Copper] which results in decreased expression of DNAAF3 mRNA (PMID 20971185)
- [the compound binds to Copper] which results in decreased expression of DNAAF5 mRNA (PMID 20971185)
- [the compound binds to Copper] which results in decreased expression of DNAH5 mRNA (PMID 20971185)
- [the compound binds to Copper] which results in increased expression of DNAI4 mRNA (PMID 20971185)
- [the compound binds to Copper] which results in increased expression of DNAJA4 mRNA (PMID 20971185)
- [the compound binds to Copper] which results in increased expression of DNAJB1 mRNA (PMID 20971185)
- [the compound binds to Copper] which results in increased expression of DNAJB4 mRNA (PMID 20971185)
- [the compound binds to Copper] which results in increased expression of DNAJB9 mRNA (PMID 20971185)
- [the compound binds to Copper] which results in increased expression of DNAJC3 mRNA (PMID 20971185)
- [the compound binds to Copper] which results in increased expression of DNER mRNA (PMID 20971185)
- [the compound binds to Copper] which results in decreased expression of DNMBP mRNA (PMID 20971185)
- [the compound binds to Copper] which results in decreased expression of DNMT1 mRNA (PMID 20971185)
- [the compound binds to Copper] which results in decreased expression of DNPH1 mRNA (PMID 20971185)
- [the compound binds to Copper] which results in increased expression of DOCK3 mRNA (PMID 20971185)
- [the compound binds to Copper] which results in increased expression of DORIP1 mRNA (PMID 20971185)
- [the compound binds to Copper] which results in increased expression of DPH3 mRNA (PMID 20971185)
- [the compound binds to Copper] which results in decreased expression of DPYSL3 mRNA (PMID 20971185)
- [the compound binds to Copper] which results in increased expression of DRC8 mRNA (PMID 20971185)
- [the compound binds to Copper] which results in decreased expression of DSC2 mRNA (PMID 20971185)
- [the compound binds to Copper] which results in decreased expression of DSCC1 mRNA (PMID 20971185)
- [the compound binds to Copper] which results in increased expression of DST mRNA (PMID 20971185)
- [the compound binds to Copper] which results in decreased expression of DTL mRNA (PMID 20971185)
- [the compound binds to Copper] which results in decreased expression of DTYMK mRNA (PMID 20971185)
- [the compound binds to Copper] which results in increased expression of DUSP1 mRNA (PMID 20971185)
- [the compound binds to Copper] which results in increased expression of DUSP10 mRNA (PMID 20971185)
- [the compound binds to Copper] which results in increased expression of DUSP5 mRNA (PMID 20971185)
- [the compound binds to Copper] which results in increased expression of DUSP8 mRNA (PMID 20971185)
- [the compound binds to Copper] which results in decreased expression of DUSP9 mRNA (PMID 20971185)
- [the compound binds to Copper] which results in decreased expression of DUT mRNA (PMID 20971185)
- [the compound binds to Copper] which results in decreased expression of DYNC2I2 mRNA (PMID 20971185)
- [the compound binds to Copper] which results in increased expression of DYRK3 mRNA (PMID 20971185)
- [the compound binds to Copper] which results in decreased expression of E2F1 mRNA (PMID 20971185)
- [the compound binds to Copper] which results in increased expression of E2F7 mRNA (PMID 20971185)
- [the compound binds to Copper] which results in decreased expression of E2F8 mRNA (PMID 20971185)
- [the compound binds to Copper] which results in decreased expression of EARS2 mRNA (PMID 20971185)
- [the compound binds to Copper] which results in decreased expression of EBP mRNA (PMID 20971185)
- [the compound binds to Copper] which results in increased expression of ECM2 mRNA (PMID 20971185)
- [the compound binds to Copper] which results in decreased expression of EEF1AKMT2 mRNA (PMID 20971185)
- [the compound binds to Copper] which results in decreased expression of EEF2K mRNA (PMID 20971185)
- [the compound binds to Copper] which results in decreased expression of EEF2KMT mRNA (PMID 20971185)
- [the compound binds to Copper] which results in increased expression of EEIG1 mRNA (PMID 20971185)
- [the compound binds to Copper] which results in decreased expression of EEIG2 mRNA (PMID 20971185)
- [the compound binds to Copper] which results in decreased expression of EEPD1 mRNA (PMID 20971185)
- [the compound binds to Copper] which results in increased expression of EFEMP1 mRNA (PMID 20971185)
- [the compound binds to Copper] which results in decreased expression of EFHD2 mRNA (PMID 20971185)
- [the compound binds to Copper] which results in increased expression of EFNB2 mRNA (PMID 20971185)
- [the compound binds to Copper] which results in increased expression of EGF mRNA (PMID 20971185)
- [the compound binds to Copper] which results in increased expression of EGFR mRNA (PMID 20971185)
- [the compound binds to Copper] which results in increased expression of EGR1 mRNA (PMID 20971185)
- [the compound binds to Copper] which results in decreased expression of EHF mRNA (PMID 20971185)
- [the compound binds to Copper] which results in increased expression of EIF1 mRNA (PMID 20971185)
- [the compound binds to Copper] which results in decreased expression of EIF1AX mRNA (PMID 20971185)
- [the compound binds to Copper] which results in decreased expression of EIF3A mRNA (PMID 20971185)
- [the compound binds to Copper] which results in increased expression of EIF5 mRNA (PMID 20971185)
- [the compound binds to Copper] which results in increased expression of EIF5A2 mRNA (PMID 20971185)
- [the compound binds to Copper] which results in increased expression of ELAPOR1 mRNA (PMID 20971185)
- [the compound binds to Copper] which results in decreased expression of ELAVL2 mRNA (PMID 20971185)
- [the compound binds to Copper] which results in decreased expression of ELP6 mRNA (PMID 20971185)
- [the compound binds to Copper] which results in decreased expression of EMB mRNA (PMID 20971185)
- [the compound binds to Copper] which results in decreased expression of EMP2 mRNA (PMID 20971185)
- [the compound binds to Copper] which results in decreased expression of EN1 mRNA (PMID 20971185)
- [the compound binds to Copper] which results in decreased expression of ENDOG mRNA (PMID 20971185)
- [the compound binds to Copper] which results in increased expression of ENPP2 mRNA (PMID 20971185)
- [the compound binds to Copper] which results in decreased expression of ENTREP3 mRNA (PMID 20971185)
- [the compound binds to Copper] which results in decreased expression of ENY2 mRNA (PMID 20971185)
- [the compound binds to Copper] which results in increased expression of EPB41L4A-AS1 mRNA (PMID 20971185)
- [the compound binds to Copper] which results in increased expression of EPB41L5 mRNA (PMID 20971185)
- [the compound binds to Copper] which results in decreased expression of EPCAM mRNA (PMID 20971185)
- [the compound binds to Copper] which results in increased expression of EPG5 mRNA (PMID 20971185)
- [the compound binds to Copper] which results in increased expression of ERAP1 mRNA (PMID 20971185)
- [the compound binds to Copper] which results in decreased expression of ERBB3 mRNA (PMID 20971185)
- [the compound binds to Copper] which results in increased expression of ERP44 mRNA (PMID 20971185)
- [the compound binds to Copper] which results in increased expression of ERRFI1 mRNA (PMID 20971185)
- [the compound binds to Copper] which results in increased expression of ERV3-2 mRNA (PMID 20971185)
- [the compound binds to Copper] which results in decreased expression of ERVMER34-1 mRNA (PMID 20971185)
- [the compound binds to Copper] which results in increased expression of ESRP1 mRNA (PMID 20971185)
- [the compound binds to Copper] which results in decreased expression of ESRP2 mRNA (PMID 20971185)
- [the compound binds to Copper] which results in decreased expression of ETFB mRNA (PMID 20971185)
- [the compound binds to Copper] which results in increased expression of ETS1 mRNA (PMID 20971185)
- [the compound binds to Copper] which results in decreased expression of ETV4 mRNA (PMID 20971185)
- [the compound binds to Copper] which results in decreased expression of EVA1C mRNA (PMID 20971185)
- [the compound binds to Copper] which results in decreased expression of EXO1 mRNA (PMID 20971185)
- [the compound binds to Copper] which results in increased expression of EXOC3 mRNA (PMID 20971185)
- [the compound binds to Copper] which results in decreased expression of EXOSC2 mRNA (PMID 20971185)
- [the compound binds to Copper] which results in decreased expression of F12 mRNA (PMID 20971185)
- [the compound binds to Copper] which results in decreased expression of F2R mRNA (PMID 20971185)
- [the compound binds to Copper] which results in decreased expression of F2RL1 mRNA (PMID 20971185)
- [the compound binds to Copper] which results in increased expression of FA2H mRNA (PMID 20971185)
- [the compound binds to Copper] which results in increased expression of FAM110B mRNA (PMID 20971185)
- [the compound binds to Copper] which results in decreased expression of FAM120C mRNA (PMID 20971185)
- [the compound binds to Copper] which results in decreased expression of FAM131B mRNA (PMID 20971185)
- [the compound binds to Copper] which results in decreased expression of FAM169A mRNA (PMID 20971185)
- [the compound binds to Copper] which results in increased expression of FAM219A mRNA (PMID 20971185)
- [the compound binds to Copper] which results in increased expression of FAM219B mRNA (PMID 20971185)
- [the compound binds to Copper] which results in increased expression of FAM223A mRNA (PMID 20971185)
- [the compound binds to Copper] which results in increased expression of FAM223B mRNA (PMID 20971185)
- [the compound binds to Copper] which results in increased expression of FAM76B mRNA (PMID 20971185)
- [the compound binds to Copper] which results in decreased expression of FAM81A mRNA (PMID 20971185)
- [the compound binds to Copper] which results in decreased expression of FAM83D mRNA (PMID 20971185)
- [the compound binds to Copper] which results in decreased expression of FAM86B1 mRNA (PMID 20971185)
- [the compound binds to Copper] which results in decreased expression of FAM86C1P mRNA (PMID 20971185)
- [the compound binds to Copper] which results in decreased expression of FANCA mRNA (PMID 20971185)
- [the compound binds to Copper] which results in decreased expression of FANCG mRNA (PMID 20971185)
- [the compound binds to Copper] which results in decreased expression of FAR1 mRNA (PMID 20971185)
- [the compound binds to Copper] which results in decreased expression of FAR2 mRNA (PMID 20971185)
- [the compound binds to Copper] which results in decreased expression of FARP1 mRNA (PMID 20971185)
- [the compound binds to Copper] which results in decreased expression of FASN mRNA (PMID 20971185)
- [the compound binds to Copper] which results in decreased expression of FAXC mRNA (PMID 20971185)
- [the compound binds to Copper] which results in increased expression of FBN1 mRNA (PMID 20971185)
- [the compound binds to Copper] which results in increased expression of FBN2 mRNA (PMID 20971185)
- [the compound binds to Copper] which results in increased expression of FBXO30 mRNA (PMID 20971185)
- [the compound binds to Copper] which results in decreased expression of FBXO5 mRNA (PMID 20971185)
- [the compound binds to Copper] which results in increased expression of FBXO8 mRNA (PMID 20971185)
- [the compound binds to Copper] which results in increased expression of FBXW10 mRNA (PMID 20971185)
- [the compound binds to Copper] which results in decreased expression of FCHO1 mRNA (PMID 20971185)
- [the compound binds to Copper] which results in decreased expression of FDPS mRNA (PMID 20971185)
- [the compound binds to Copper] which results in increased expression of FEM1C mRNA (PMID 20971185)
- [the compound binds to Copper] which results in decreased expression of FEN1 mRNA (PMID 20971185)
- [the compound binds to Copper] which results in increased expression of FERMT2 mRNA (PMID 20971185)
- [the compound binds to Copper] which results in increased expression of FGFR1OP2 mRNA (PMID 20971185)
- [the compound binds to Copper] which results in increased expression of FHL2 mRNA (PMID 20971185)
- [the compound binds to Copper] which results in increased expression of FICD mRNA (PMID 20971185)
- [the compound binds to Copper] which results in decreased expression of FKBP5 mRNA (PMID 20971185)
- [the compound binds to Copper] which results in decreased expression of FKBP7 mRNA (PMID 20971185)
- [the compound binds to Copper] which results in increased expression of FLNB mRNA (PMID 20971185)
- [the compound binds to Copper] which results in increased expression of FLNC mRNA (PMID 20971185)
- [the compound binds to Copper] which results in decreased expression of FLVCR2 mRNA (PMID 20971185)
- [the compound binds to Copper] which results in increased expression of FN1 mRNA (PMID 20971185)
- [the compound binds to Copper] which results in increased expression of FNIP1 mRNA (PMID 20971185)
- [the compound binds to Copper] which results in increased expression of FOS mRNA (PMID 20971185)
- [the compound binds to Copper] which results in decreased expression of FOXA2 mRNA (PMID 20971185)
- [the compound binds to Copper] which results in decreased expression of FOXM1 mRNA (PMID 20971185)
- [the compound binds to Copper] which results in increased expression of FOXP2 mRNA (PMID 20971185)
- [the compound binds to Copper] which results in decreased expression of FOXRED1 mRNA (PMID 20971185)
- [the compound binds to Copper] which results in decreased expression of FOXRED2 mRNA (PMID 20971185)
- [the compound binds to Copper] which results in decreased expression of FRAT1 mRNA (PMID 20971185)
- [the compound binds to Copper] which results in increased expression of FRMD6 mRNA (PMID 20971185)
- [the compound binds to Copper] which results in increased expression of FRY mRNA (PMID 20971185)
- [the compound binds to Copper] which results in increased expression of FSIP1 mRNA (PMID 20971185)
- [the compound binds to Copper] which results in decreased expression of FST mRNA (PMID 20971185)
- [the compound binds to Copper] which results in increased expression of FTH1 mRNA (PMID 20971185)
- [the compound binds to Copper] which results in increased expression of FTL mRNA (PMID 20971185)
- [the compound binds to Copper] which results in decreased expression of FUS mRNA (PMID 20971185)
- [the compound binds to Copper] which results in increased expression of FYN mRNA (PMID 20971185)
- [the compound binds to Copper] which results in decreased expression of FZD4 mRNA (PMID 20971185)
- [the compound binds to Copper] which results in decreased expression of G6PD mRNA (PMID 20971185)
- [the compound binds to Copper] which results in increased expression of GABARAPL1 mRNA (PMID 20971185)
- [the compound binds to Copper] which results in increased expression of GADD45A mRNA (PMID 20971185)
- [the compound binds to Copper] which results in increased expression of GADD45B mRNA (PMID 20971185)
- [the compound binds to Copper] which results in increased expression of GADD45G mRNA (PMID 20971185)
- [the compound binds to Copper] which results in decreased expression of GAL mRNA (PMID 20971185)
- [the compound binds to Copper] which results in decreased expression of GALK1 mRNA (PMID 20971185)
- [the compound binds to Copper] which results in decreased expression of GALNT18 mRNA (PMID 20971185)
- [the compound binds to Copper] which results in decreased expression of GAMT mRNA (PMID 20971185)
- [the compound binds to Copper] which results in decreased expression of GAS2L1 mRNA (PMID 20971185)
- [the compound binds to Copper] which results in increased expression of GAS5 mRNA (PMID 20971185)
- [the compound binds to Copper] which results in increased expression of GBE1 mRNA (PMID 20971185)
- [the compound binds to Copper] which results in decreased expression of GCAT mRNA (PMID 20971185)
- [the compound binds to Copper] which results in decreased expression of GCDH mRNA (PMID 20971185)
- [the compound binds to Copper] which results in decreased expression of GCHFR mRNA (PMID 20971185)
- [the compound binds to Copper] which results in increased expression of GCLC mRNA (PMID 20971185)
- [the compound binds to Copper] which results in increased expression of GCLM mRNA (PMID 20971185)
- [the compound binds to Copper] which results in increased expression of GCNT3 mRNA (PMID 20971185)
- [the compound binds to Copper] which results in increased expression of GDAP2 mRNA (PMID 20971185)
- [the compound binds to Copper] which results in increased expression of GEM mRNA (PMID 20971185)
- [the compound binds to Copper] which results in decreased expression of GEMIN4 mRNA (PMID 20971185)
- [the compound binds to Copper] which results in decreased expression of GEMIN5 mRNA (PMID 20971185)
- [the compound binds to Copper] which results in increased expression of GFPT1 mRNA (PMID 20971185)
- [the compound binds to Copper] which results in decreased expression of GGCT mRNA (PMID 20971185)
- [the compound binds to Copper] which results in decreased expression of GINS1 mRNA (PMID 20971185)
- [the compound binds to Copper] which results in decreased expression of GINS2 mRNA (PMID 20971185)
- [the compound binds to Copper] which results in decreased expression of GINS3 mRNA (PMID 20971185)
- [the compound binds to Copper] which results in decreased expression of GJC1 mRNA (PMID 20971185)
- [the compound binds to Copper] which results in increased expression of GLA mRNA (PMID 20971185)
- [the compound binds to Copper] which results in decreased expression of GLB1L2 mRNA (PMID 20971185)
- [the compound binds to Copper] which results in decreased expression of GLI3 mRNA (PMID 20971185)
- [the compound binds to Copper] which results in increased expression of GLIPR1 mRNA (PMID 20971185)
- [the compound binds to Copper] which results in increased expression of GLRX mRNA (PMID 20971185)
- [the compound binds to Copper] which results in decreased expression of GLUL mRNA (PMID 20971185)
- [the compound binds to Copper] which results in decreased expression of GMNN mRNA (PMID 20971185)
- [the compound binds to Copper] which results in decreased expression of GMPS mRNA (PMID 20971185)
- [the compound binds to Copper] which results in increased expression of GNAL mRNA (PMID 20971185)
- [the compound binds to Copper] which results in decreased expression of GNB4 mRNA (PMID 20971185)
- [the compound binds to Copper] which results in decreased expression of GNG2 mRNA (PMID 20971185)
- [the compound binds to Copper] which results in increased expression of GOLGA8B mRNA (PMID 20971185)
- [the compound binds to Copper] which results in increased expression of GOLT1B mRNA (PMID 20971185)
- [the compound binds to Copper] which results in increased expression of GOSR2 mRNA (PMID 20971185)
- [the compound binds to Copper] which results in increased expression of GPCPD1 mRNA (PMID 20971185)
- [the compound binds to Copper] which results in decreased expression of GPM6B mRNA (PMID 20971185)
- [the compound binds to Copper] which results in increased expression of GPNMB mRNA (PMID 20971185)
- [the compound binds to Copper] which results in decreased expression of GPR161 mRNA (PMID 20971185)
- [the compound binds to Copper] which results in decreased expression of GPSM2 mRNA (PMID 20971185)
- [the compound binds to Copper] which results in decreased expression of GRB14 mRNA (PMID 20971185)
- [the compound binds to Copper] which results in increased expression of GRHL1 mRNA (PMID 20971185)
- [the compound binds to Copper] which results in decreased expression of GRSF1 mRNA (PMID 20971185)
- [the compound binds to Copper] which results in decreased expression of GSDMD mRNA (PMID 20971185)
- [the compound binds to Copper] which results in increased expression of GSK3B mRNA (PMID 20971185)
- [the compound binds to Copper] which results in decreased expression of GSPT1 mRNA (PMID 20971185)
- [the compound binds to Copper] which results in decreased expression of GSTA4 mRNA (PMID 20971185)
- [the compound binds to Copper] which results in increased expression of GTF2IRD2 mRNA (PMID 20971185)
- [the compound binds to Copper] which results in increased expression of GTPBP2 mRNA (PMID 20971185)
- [the compound binds to Copper] which results in decreased expression of GTPBP3 mRNA (PMID 20971185)
- [the compound binds to Copper] which results in decreased expression of GTSE1 mRNA (PMID 20971185)
- [the compound binds to Copper] which results in decreased expression of GUCY1A1 mRNA (PMID 20971185)
- [the compound binds to Copper] which results in increased expression of GULP1 mRNA (PMID 20971185)
- [the compound binds to Copper] which results in decreased expression of GXYLT2 mRNA (PMID 20971185)
- [the compound binds to Copper] which results in increased expression of H1-2 mRNA (PMID 20971185)
- [the compound binds to Copper] which results in increased expression of H2AC25 mRNA (PMID 20971185)
- [the compound binds to Copper] which results in increased expression of H2AC6 mRNA (PMID 20971185)
- [the compound binds to Copper] which results in decreased expression of H2AZ2 mRNA (PMID 20971185)
- [the compound binds to Copper] which results in increased expression of H2BC10 mRNA (PMID 20971185)
- [the compound binds to Copper] which results in increased expression of H2BC12L mRNA (PMID 20971185)
- [the compound binds to Copper] which results in increased expression of H2BC21 mRNA (PMID 20971185)
- [the compound binds to Copper] which results in increased expression of H2BC4 mRNA (PMID 20971185)
- [the compound binds to Copper] which results in increased expression of H2BC5 mRNA (PMID 20971185)
- [the compound binds to Copper] which results in increased expression of H2BC6 mRNA (PMID 20971185)
- [the compound binds to Copper] which results in increased expression of H2BC7 mRNA (PMID 20971185)
- [the compound binds to Copper] which results in increased expression of H2BC8 mRNA (PMID 20971185)
- [the compound binds to Copper] which results in increased expression of H2BC9 mRNA (PMID 20971185)
- [the compound binds to Copper] which results in increased expression of H3C6 mRNA (PMID 20971185)
- [the compound binds to Copper] which results in decreased expression of H4C3 mRNA (PMID 20971185)
- [the compound binds to Copper] which results in increased expression of H4C8 mRNA (PMID 20971185)
- [the compound binds to Copper] which results in decreased expression of HADH mRNA (PMID 20971185)
- [the compound binds to Copper] which results in decreased expression of HAPLN1 mRNA (PMID 20971185)
- [the compound binds to Copper] which results in decreased expression of HAS2 mRNA (PMID 20971185)
- [the compound binds to Copper] which results in decreased expression of HAS3 mRNA (PMID 20971185)
- [the compound binds to Copper] which results in decreased expression of HAUS5 mRNA (PMID 20971185)
- [the compound binds to Copper] which results in decreased expression of HAUS7 mRNA (PMID 20971185)
- [the compound binds to Copper] which results in increased expression of HBEGF mRNA (PMID 20971185)
- [the compound binds to Copper] which results in increased expression of HCG18 mRNA (PMID 20971185)
- [the compound binds to Copper] which results in increased expression of HEATR5A mRNA (PMID 20971185)
- [the compound binds to Copper] which results in decreased expression of HELLS mRNA (PMID 20971185)
- [the compound binds to Copper] which results in increased expression of HERPUD1 mRNA (PMID 20971185)
- [the compound binds to Copper] which results in increased expression of HES6 mRNA (PMID 20971185)
- [the compound binds to Copper] which results in increased expression of HEY1 mRNA (PMID 20971185)
- [the compound binds to Copper] which results in decreased expression of HGH1 mRNA (PMID 20971185)
- [the compound binds to Copper] which results in decreased expression of HIBCH mRNA (PMID 20971185)
- [the compound binds to Copper] which results in decreased expression of HIGD1A mRNA (PMID 20971185)
- [the compound binds to Copper] which results in increased expression of HIVEP1 mRNA (PMID 20971185)
- [the compound binds to Copper] which results in decreased expression of HJURP mRNA (PMID 20971185)
- [the compound binds to Copper] which results in increased expression of HKDC1 mRNA (PMID 20971185)
- [the compound binds to Copper] which results in increased expression of HMBOX1 mRNA (PMID 20971185)
- [the compound binds to Copper] which results in decreased expression of HMGB1 mRNA (PMID 20971185)
- [the compound binds to Copper] which results in decreased expression of HMGB2 mRNA (PMID 20971185)
- [the compound binds to Copper] which results in decreased expression of HMGB3 mRNA (PMID 20971185)
- [the compound binds to Copper] which results in decreased expression of HMGN5 mRNA (PMID 20971185)
- [the compound binds to Copper] which results in decreased expression of HMMR mRNA (PMID 20971185)
- [the compound binds to Copper] which results in increased expression of HMOX1 mRNA (PMID 20971185)

Compound: NSC 689534 (MeSH C558013)
